Pathway: glycolysis
Organism: Candida glabrata (strain ATCC 2001 / BCRC 20586 / JCM 3761 / NBRC 0622 / NRRL Y-65 / CBS 138) (Yeast) (Nakaseomyces glabratus)

Class: Carbohydrate degradation

Sub-pathway: D-glyceraldehyde 3-phosphate and glycerone phosphate from D-glucose
Step 2 of 4: Glucose-6-phosphate isomerase, gene PGI1 (CAGL0H05445g), UniProt Q6FRW1, EC 5.3.1.9, 5.1.3.-
  alpha-D-glucose 6-phosphate <=> beta-D-fructose 6-phosphate [RHEA:11816]
  alpha-D-glucose 6-phosphate <=> beta-D-glucose 6-phosphate [RHEA:16249]
  alpha-D-fructose 6-phosphate <=> beta-D-fructose 6-phosphate [RHEA:85579]
  alpha-D-mannose 6-phosphate <=> beta-D-mannose 6-phosphate [RHEA:85583]
  D-glucose 6-phosphate <=> D-mannose 6-phosphate [RHEA:85575]
  Location: Cytoplasm, cytosol
  Function: Isomerase that catalyzes the conversion of alpha-D-glucose-6-phosphate to beta-D-fructose-6-phosphate, the second step in glycolysis, and the reverse reaction in gluconeogenesis, within the cytoplasm (By similarity). Also shows C2-epimerase activity, interconverting D-glucose-6-phosphate (G6P) and D-mannose-6-phosphate (M6P) (By similarity). Also displays anomerase activity, interconverting alpha and beta-anomeric forms of G6P, D-fructose-6-phosphate and M6P (By similarity).
  Evidence for the pathway: curator inference

Sub-pathway: D-glyceraldehyde 3-phosphate from glycerone phosphate
Step 1 of 1: Triosephosphate isomerase, gene TPI1 (CAGL0H08327g), UniProt Q6FRI3, EC 5.3.1.1
  D-glyceraldehyde 3-phosphate = dihydroxyacetone phosphate [RHEA:18585]

Sub-pathway: pyruvate from D-glyceraldehyde 3-phosphate
Step 1 of 5: Glyceraldehyde-3-phosphate dehydrogenase 1, gene GPD1 (CAGL0J00451g), UniProt Q6FPW3, EC 1.2.1.12
  D-glyceraldehyde 3-phosphate + phosphate + NAD(+) = (2R)-3-phospho-glyceroyl phosphate + NADH + H(+) [RHEA:10300]
  Location: Cytoplasm
Step 1 of 5: Glyceraldehyde-3-phosphate dehydrogenase 2, gene GPD2 (CAGL0G09383g), UniProt Q6FSM4, EC 1.2.1.12
  D-glyceraldehyde 3-phosphate + phosphate + NAD(+) = (2R)-3-phospho-glyceroyl phosphate + NADH + H(+) [RHEA:10300]
  Location: Cytoplasm
Step 2 of 5: Phosphoglycerate kinase, gene PGK1 (CAGL0L07722g), UniProt Q6FKY1, EC 2.7.2.3
  (2R)-3-phosphoglycerate + ATP = (2R)-3-phospho-glyceroyl phosphate + ADP [RHEA:14801]
  Cofactors: Mg(2+)
  Location: Cytoplasm. Mitochondrion
  Evidence for the pathway: by similarity
Step 4 of 5: Enolase 1, gene ENO1 (CAGL0F08261g), UniProt Q6FTW6, EC 4.2.1.11
  (2R)-2-phosphoglycerate = phosphoenolpyruvate + H2O [RHEA:10164]
  Cofactors: Mg(2+)
  Location: Cytoplasm
Step 4 of 5: Enolase 2, gene ENO2 (CAGL0I02486g), UniProt Q6FQY4, EC 4.2.1.11
  (2R)-2-phosphoglycerate = phosphoenolpyruvate + H2O [RHEA:10164]
  Cofactors: Mg(2+)
  Location: Cytoplasm
Step 5 of 5: Pyruvate kinase 1, gene PYK1 (CAGL0M12034g), UniProt Q6FIS9, EC 2.7.1.40
  pyruvate + ATP = phosphoenolpyruvate + ADP + H(+) [RHEA:18157]
  Cofactors: Mg(2+), K(+)
Step 5 of 5: Pyruvate kinase 2, gene PYK2 (CAGL0E05610g), UniProt Q6FV12, EC 2.7.1.40
  pyruvate + ATP = phosphoenolpyruvate + ADP + H(+) [RHEA:18157]
  Cofactors: Mg(2+), K(+)
